Pathway figure: Proposed biosynthetic pathway for CFA
Paper: Cascade Reactions during Coronafacic Acid Biosynthesis: Elongation, Cyclization, and Functionalization during Cfa7-Catalyzed Condensation. Eric R. Strieter, et al. J Am Chem Soc. ;131(6):2113-2115. PMC2662718, S1
